Data on one enzyme class from the literature (BRENDA)
Reaction: (6E)-8-methylnon-6-enoyl-CoA + vanillylamine = CoA + capsaicin
Natural substrates and products in Capsicum annuum: (6E)-8-methylnon-6-enoyl-CoA + vanillylamine -> CoA + capsaicin [Phimchan 2014, Ogawa 2015, Kim 2014, Stewart Jr. 2005, Prasad 2006]
Metals and ions in Capsicum annuum: Mg2+ (40 mM used in assay conditions) [Phimchan 2014]; Mg2+ (0.001 mM used in assay conditions) [Prasad 2006]
KM in Capsicum annuum: 0.0066 mM for vanillylamine (at pH 6.8 and 37°C) [Prasad 2006]; 0.0082 mM for (6E)-8-methylnon-6-enoyl-CoA (at pH 6.8 and 37°C) [Prasad 2006]
Expression in Capsicum annuum: up-regulated (under drought stress, the enzyme activity increases as compared to non-stressed plants) [Phimchan 2014]; up-regulated (during placenta development, the enzyme is highly expressed in pungent pepper) [Kim 2014]; up-regulated (the enzyme level is concomitantly enhanced during fruit development) [Prasad 2006]
Source tissue in Capsicum annuum: fruit [Phimchan 2014, Kim 2014, Stewart Jr. 2005, Prasad 2006]; plant placenta [Ogawa 2015, Stewart Jr. 2005, Prasad 2006]
Subunits in Capsicum annuum: x * 52000, SDS-PAGE [Ogawa 2015, Stewart Jr. 2005]; monomer (1 * 35000, SDS-PAGE) [Prasad 2006]; monomer (1 * 38000, calculated from amino acid sequence) [Prasad 2006]
pH optimum in Capsicum annuum: 8 [Prasad 2006]
pH range in Capsicum annuum: 7-9 (the enzyme is active between pH 7.0 and 9.0) [Prasad 2006]
Temperature optimum in Capsicum annuum: 37 °C [Prasad 2006]
Temperature range in Capsicum annuum: 30-50 °C (the enzyme is active between 30 and 50°C) [Prasad 2006]
Cloning in Capsicum annuum: enzyme fused to maltose binding protein is expressed in Escherichia coli BL21 cells [Ogawa 2015]; expressed in Escherichia coli DH5alpha cells [Prasad 2006]
Purification in Capsicum annuum: ammonium sulfate precipitation, amino H Sepharose column chromatography, and G-100 gel filtration [Prasad 2006]
Natural substrates and products in Capsicum frutescens: (6E)-8-methylnon-6-enoyl-CoA + vanillylamine -> CoA + capsaicin [Sudha 2003, Stewart Jr. 2005, Prasad 2006]
Metals and ions in Capsicum frutescens: Mg2+ (0.001 mM used in assay conditions) [Prasad 2006]
Expression in Capsicum frutescens: up-regulated (enzyme activity is higher in 0.1 mM putrescine treated cultures as compared to the control) [Sudha 2003]; up-regulated (the enzyme level is concomitantly enhanced during fruit development) [Prasad 2006]
Source tissue in Capsicum frutescens: callus [Sudha 2003]; fruit [Stewart Jr. 2005, Prasad 2006]; plant placenta [Stewart Jr. 2005, Prasad 2006]
Subunits in Capsicum frutescens: x * 52000, SDS-PAGE [Stewart Jr. 2005]; monomer (1 * 35000, SDS-PAGE) [Prasad 2006]; monomer (1 * 38000, calculated from amino acid sequence) [Prasad 2006]
pH optimum in Capsicum frutescens: 8 [Prasad 2006]
pH range in Capsicum frutescens: 7-9 (the enzyme is active between pH 7.0 and 9.0) [Prasad 2006]
Temperature optimum in Capsicum frutescens: 37 °C [Prasad 2006]
Temperature range in Capsicum frutescens: 30-50 °C (the enzyme is active between 30 and 50°C) [Prasad 2006]
Cloning in Capsicum frutescens: expressed in Escherichia coli DH5alpha cells [Prasad 2006]
Purification in Capsicum frutescens: ammonium sulfate precipitation, amino H Sepharose column chromatography, and G-100 gel filtration [Prasad 2006]
Natural substrates and products in Capsicum chinense: (6E)-8-methylnon-6-enoyl-CoA + vanillylamine -> CoA + capsaicin [Phimchan 2014, Stewart Jr. 2005]
Metals and ions in Capsicum chinense: Mg2+ (40 mM used in assay conditions) [Phimchan 2014]
Expression in Capsicum chinense: up-regulated (under drought stress, the enzyme activity increases as compared to non-stressed plants) [Phimchan 2014]
Source tissue in Capsicum chinense: fruit [Phimchan 2014, Stewart Jr. 2005]; plant placenta [Stewart Jr. 2005]
Subunits in Capsicum chinense: x * 52000, SDS-PAGE [Stewart Jr. 2005]
Natural substrates and products in Capsicum baccatum: (6E)-8-methylnon-6-enoyl-CoA + vanillylamine -> CoA + capsaicin [Zamljen 2022]
Cofactors in Capsicum baccatum: ATP [Zamljen 2022]
Metals and ions in Capsicum baccatum: Mg2+ (required, 0.4 M used in assay conditions) [Zamljen 2022]
Expression in Capsicum baccatum: up-regulated (the enzyme activity in the placenta significantly increases (16%) after the first hour of biostimulant application with amino acids, and then decreases 54% below the initial level after 3 h before returning again from 24 h to 72 h to similar, if slightly higher, levels as those before biostimulant application) [Zamljen 2022]
Source tissue in Capsicum baccatum: pericarp [Zamljen 2022]; placenta [Zamljen 2022]

Enzyme: EC 2.3.2.35: capsaicin synthase.
Class: Transferases > Acyltransferases > Aminoacyltransferases
Synonyms: AT3, CS, csy1, Pun1, Pun1 protein
MetaCyc pathways: capsaicin biosynthesis
Protein in Capsicum annuum: cultivars Yuyi, Keenoo-Pama, Huay-Siiton and Perennial [Phimchan 2014]; PUN1 (Q58VS8) (cultivars Chosen, Gekikara, Kaien, Fukumimi and Nikko) [Ogawa 2015]; cultivar CM334 [Kim 2014]; cultivars Maor, Jupiter, Sweet 3575, Thai Hot, and Hot 1493 [Stewart Jr. 2005]; csy1 (Q09UW1) [Prasad 2006]
Names used in Capsicum annuum: AT3 [Ogawa 2015, Stewart Jr. 2005]; Pun1 protein [Ogawa 2015]; Pun1 (locus name) [Stewart Jr. 2005]; csy1 [Prasad 2006]
Protein in Capsicum frutescens: studied in [Sudha 2003]; cultivar BG2814-6 [Stewart Jr. 2005]; csy1 (Q09UW0) [Prasad 2006]
Names used in Capsicum frutescens: AT3 [Stewart Jr. 2005]; Pun1 (locus name) [Stewart Jr. 2005]; csy1 [Prasad 2006]
Protein in Capsicum chinense: cultivar BGH 1719 [Phimchan 2014]; cultivar Habanero [Stewart Jr. 2005]
Names used in Capsicum chinense: AT3 [Stewart Jr. 2005]; Pun1 (locus name) [Stewart Jr. 2005]
Protein in Capsicum baccatum: cultivar Bishop Crown [Zamljen 2022]
Protein in no activity in Capsicum annuum variant grossum: studied in [Ogawa 2015]

References:
[Phimchan 2014] Phimchan, P.; Chanthai, S.; Bosland, P.W.; Techawongstien, S. Enzymatic changes in phenylalanine ammonia-lyase, cinnamic-4-hydroxylase, capsaicin synthase, and peroxidase activities in capsicum under drought stress (2014), J. Agric. Food Chem., 62, 7057-7062 .
[Ogawa 2015] Ogawa, K.; Murota, K.; Shimura, H.; Furuya, M.; Togawa, Y.; Matsumura, T.; Masuta, C. Evidence of capsaicin synthase activity of the Pun1-encoded protein and its role as a determinant of capsaicinoid accumulation in pepper (2015), BMC Plant Biol., 15, 93 .
[Sudha 2003] Sudha, G.; Ravishankar, G.A. Putrescine facilitated enhancement of capsaicin production in cell suspension cultures of Capsicum frutescens (2003), J. Plant Physiol., 160, 339-346 .
[Kim 2014] Kim, S.; Park, M.; Yeom, S.I.; Kim, Y.M.; Lee, J.M.; Lee, H.A.; Seo, E.; Choi, J.; Cheong, K.; Kim, K.T.; Jung, K.; Lee, G.W.; Oh, S.K.; Bae, C.; Kim, S.B.; Lee, H.Y.; Kim, S.Y.; Kim, M.S.; Kang, B.C.; Jo, Y.D.; Yang, H.B.; Jeong, H.J.; Kang, W.H.; Kwon, J.K.; Shin, C.; Lim, J.Y.; Park, J.H.; Huh, J.H.; Kim, J.S.; Kim, B.D.; Cohen, O.; Paran, I. Genome sequence of the hot pepper provides insights into the evolution of pungency in Capsicum species (2014), Nat. Genet., 46, 270-278 .
[Stewart Jr. 2005] Stewart Jr., C.; Kang, B.; Liu, K.; Mazourek, M.; Moore, S.; Eun, Y.; Kim, B.; Paran, I.; Jahn, M. The Pun1 gene for pungency in pepper encodes a putative acyltransferase (2005), Plant J., 42, 675-688 .
[Prasad 2006] Prasad, B.C.; Kumar, V.; Gururaj, H.B.; Parimalan, R.; Giridhar, P.; Ravishankar, G.A. Characterization of capsaicin synthase and identification of its gene (csy1) for pungency factor capsaicin in pepper (Capsicum sp.) (2006), Proc. Natl. Acad. Sci. USA, 103, 13315-13320 .
[Zamljen 2022] Zamljen, T.; Medic, A.; Hudina, M.; Veberic, R.; Slatnar, A. Biostimulatory effects of amino acids on phenylalanine ammonia lyase, capsaicin synthase, and peroxidase activities in Capsicum baccatum L. (2022), Biology (Basel), 11, 674.